# (+)-abscisic acid 8'-hydroxylase
KEGG ortholog K09843
Symbol: CYP707A
EC: 1.14.14.137

Reactions catalysed:
Abscisate + [Reduced NADPH---hemoprotein reductase] + Oxygen <=> 8'-Hydroxyabscisate + [Oxidized NADPH---hemoprotein reductase] + H2O (R07202)

Pathways:
Carotenoid biosynthesis (map00906)
Biosynthesis of secondary metabolites (map01110)

Functional classification:
KEGG Orthology (KO) > Brite Hierarchies > Protein families: metabolism > Cytochrome P450
Enzymes > 1. Oxidoreductases > 1.14  Acting on paired donors, with incorporation or reduction of molecular oxygen > 1.14.14  With reduced flavin or flavoprotein as one donor, and incorporation of one atom of oxygen into the other donor > 1.14.14.137  (+)-abscisic acid 8'-hydroxylase
Cytochrome P450 > Cytochrome P450, plant type > CYP707 family

Genes in model organisms:
Arabidopsis thaliana (thale cress): CYP707A2, CYP707A4, CYP707A1, CYP707A3
Oryza sativa japonica (Japanese rice): ABA8OX2, ABA8OX3, ABA8OX1

Cross-references:
GO: 0010295

References:
Okamoto M et al. CYP707A1 and CYP707A2, which encode abscisic acid 8'-hydroxylases, are indispensable for proper control of seed dormancy and germination in Arabidopsis. Plant Physiol 141:97-107 (2006) PMID:16543410 [CYP707A1 CYP707A2]
